Pathway: peptidoglycan biosynthesis
Organism: Prochlorococcus marinus (strain NATL1A)

Class: Cell wall biogenesis

Member: D-alanine--D-alanine ligase, gene ddl (NATL1_17261), UniProt A2C472, EC 6.3.2.4
  2 D-alanine + ATP = D-alanyl-D-alanine + ADP + phosphate + H(+) [RHEA:11224]
  Cofactors: Mg(2+), Mn(2+)
  Location: Cytoplasm
  Function: Cell wall formation.
  Evidence for the pathway: by sequence model
Member: UDP-N-acetylglucosamine 1-carboxyvinyltransferase, gene murA (NATL1_17201), UniProt A2C466, EC 2.5.1.7
  phosphoenolpyruvate + UDP-N-acetyl-alpha-D-glucosamine = UDP-N-acetyl-3-O-(1-carboxyvinyl)-alpha-D-glucosamine + phosphate [RHEA:18681]
  Location: Cytoplasm
  Function: Cell wall formation. Adds enolpyruvyl to UDP-N-acetylglucosamine.
  Evidence for the pathway: by sequence model
Member: UDP-N-acetylmuramate--L-alanine ligase, gene murC (NATL1_00211), UniProt A2BZC5, EC 6.3.2.8
  UDP-N-acetyl-alpha-D-muramate + L-alanine + ATP = UDP-N-acetyl-alpha-D-muramoyl-L-alanine + ADP + phosphate + H(+) [RHEA:23372]
  Location: Cytoplasm
  Function: Cell wall formation.
  Evidence for the pathway: by sequence model
Member: UDP-N-acetylmuramoyl-L-alanyl-D-glutamate--2,6-diaminopimelate ligase, gene murE (NATL1_04641), UniProt A2C0L8, EC 6.3.2.13
  UDP-N-acetyl-alpha-D-muramoyl-L-alanyl-D-glutamate + meso-2,6-diaminopimelate + ATP = UDP-N-acetyl-alpha-D-muramoyl-L-alanyl-gamma-D-glutamyl-meso-2,6-diaminopimelate + ADP + phosphate + H(+) [RHEA:23676]
  Cofactors: Mg(2+)
  Location: Cytoplasm
  Function: Catalyzes the addition of meso-diaminopimelic acid to the nucleotide precursor UDP-N-acetylmuramoyl-L-alanyl-D-glutamate (UMAG) in the biosynthesis of bacterial cell-wall peptidoglycan.
  Evidence for the pathway: by sequence model
Member: UDP-N-acetylglucosamine--N-acetylmuramyl-(pentapeptide) pyrophosphoryl-undecaprenol N-acetylglucosamine transferase, gene murG (NATL1_02731), UniProt A2C027, EC 2.4.1.227
  di-trans,octa-cis-undecaprenyl diphospho-N-acetyl-alpha-D-muramoyl-L-alanyl-D-glutamyl-meso-2,6-diaminopimeloyl-D-alanyl-D-alanine + UDP-N-acetyl-alpha-D-glucosamine = di-trans,octa-cis-undecaprenyl diphospho-[N-acetyl-alpha-D-glucosaminyl-(1->4)]-N-acetyl-alpha-D-muramoyl-L-alanyl-D-glutamyl-meso-2,6-diaminopimeloyl-D-alanyl-D-alanine + UDP + H(+) [RHEA:31227]
  Location: Cell inner membrane; Peripheral membrane protein; Cytoplasmic side
  Evidence for the pathway: by sequence model
Member: Glutamate racemase, gene murI (NATL1_06751), UniProt A2C175, EC 5.1.1.3
  L-glutamate = D-glutamate [RHEA:12813]
  Evidence for the pathway: by sequence model
